ModelSEED biochemistry: compounds

clomethiazole (cpd22681): formula C6H8ClNS, charge 0, mass 161.0; SMILES Cc1ncsc1CCCl; InChIKey PCLITLDOTJTVDJ-UHFFFAOYSA-N; MetaCyc CPD-10432
propanesulfonate (cpd22682): formula C3H7O3S, charge -1, mass 124.0; SMILES CCCS(=O)(=O)[O-]; InChIKey KCXFHTAICRTXLI-UHFFFAOYSA-M; synonyms 1-propanesulfonate; 1-propanesulfonic acid; propane-1-sulfonate; MetaCyc CPD-10435
CPD-10465 (cpd22692): formula C46H66N4O34R2, charge -4; SMILES *O[C@H](CO)[C@@H](OC(C)=O)[C@@H]1O[C@@](O[C@H](CO)[C@@H](O)[C@@H]2O[C@@](O[C@H](CO)[C@@H](O)[C@@H]3O[C@@](O[C@H](CO)[C@@H](O)[C@@H]4O[C@@](O*)(C(=O)[O-])C[C@H](O)[C@H]4NC(C)=O)(C(=O)[O-])C[C@H](O)[C@H]3NC(C)=O)(C(=O)[O-])C[C@H](O)[C@H]2NC(C)=O)(C(=O)[O-])C[C@H](O)[C@H]1NC(C)=O; synonyms an alpha 2,8-linked polysialic acid acetylated at O-7; MetaCyc CPD-10465; reaction: Acetyl-CoA + CPD-10464 <=> CoA + CPD-10465 (rxn20604)
alpha-D-xylosyl-(1->6)-beta-D-glucosyl- (1->4)-beta-D-glucosyl-(6->1)-alpha-D-xylose (cpd22700): formula C22H38O19, charge 0, mass 606.0; SMILES O[C@@H]1[C@@H](O)[C@H](O[C@H]2[C@H](O)[C@@H](O)[C@H](O)O[C@@H]2CO[C@H]2OC[C@@H](O)[C@H](O)[C@H]2O)O[C@H](CO[C@H]2OC[C@@H](O)[C@H](O)[C@H]2O)[C@H]1O; InChIKey HHXODKCLMMLNCM-ABVJEWOGSA-N; synonyms alpha-D-xylosyl-(1->6)-beta-D-glucosyl-(1->4)-[alpha-D-xylose-(1,6)-]-beta-D-glucose; MetaCyc CPD-10498; reaction: H2O + XXXG xyloglucan oligosaccharide <=> alpha-D-xylosyl-(1->6)-beta-D-glucosyl- (1->4)-beta-D-glucose + alpha-D-xylosyl-(1->6)-beta-D-glucosyl- (1->4)-beta-D-glucosyl-(6->1)-alpha-D-xylose (rxn17928)
cystoceva (cpd22702): formula C16H10N2O2, charge 0, mass 262.0; SMILES O=C1/C(=C2\Nc3ccccc3C2=O)Nc2ccccc21; InChIKey COHYTHOBJLSHDF-BUHFOSPRSA-N; synonyms diindogen; indigo; indigotin; vulcafix blue R; MetaCyc CPD-10525; reaction: O2 + 2 Indoxyl => 2 H2O + cystoceva (rxn25859)
dilauroyl lecithin (cpd22703): formula C32H64NO8P, charge 0, mass 621.0; SMILES CCCCCCCCCCCC(=O)OC[C@H](COP(=O)([O-])OCC[N+](C)(C)C)OC(=O)CCCCCCCCCCC; InChIKey IJFVSSZAOYLHEE-SSEXGKCCSA-N; synonyms (2R)-2,3-bis(dodecanoyloxy)propyl 2-(trimethylammonio)ethyl phosphate; (R)-(7-Lauroyl-4-oxido-10-oxo-3,5,9-trioxa-4-phosphahenicosyl)trimethylammonium 4-oxide; 1,2-Dilauroyl-L-phosphatidylcholine; 1,2-didodecanoyl-sn-glycero-3-phosphocholine; 1,2-didodecanoyl-sn-phosphatidylcholine; 1,2-dilauroyl-sn-glycero-3-phosphocholine betaine; Dilauroyl phosphatidylcholine; L-alpha-Dilauroyl-sn-glycero-3-phosphocholine; MetaCyc CPD-10528; ChEBI 65211; reaction: dilauroyl lecithin + all-trans-retinol--[retinol-binding protein] <=> 2-dodecanoyl-sn-glycero-3-phosphocholine + all-trans-retinyl dodecanoate + apo--[retinol-binding protein] (rxn54058)
muricholate (cpd22704): formula C24H39O5, charge -1, mass 408.0; SMILES C[C@H](CCC(=O)[O-])C1CCC2C3C(O)C(O)C4C[C@H](O)CC[C@]4(C)C3CC[C@@]21C; InChIKey DKPMWHFRUGMUKF-QONOTNIVSA-M; synonyms muricholic acid; MetaCyc CPD-10533
glucodigitoxigenin 3-O-beta-D-quinovoside (cpd22710): formula C35H54O14, charge 0, mass 698.0; SMILES CC1OC(OC2CC(O)C3(C)C(CCC4[C@@H]3CCC3(C)C(C5=CC(=O)OC5)CCC43O)C2)[C@H](O)C(O)[C@@H]1OC1OC(CO)[C@@H](O)C(O)[C@H]1O; InChIKey HCZAFKIGYZFVCO-DFMQWJCXSA-N; MetaCyc CPD-10541
2-phenylbenzo(h)chromen-4-one (cpd22714): formula C19H12O2, charge 0, mass 272.0; SMILES O=c1cc(-c2ccccc2)oc2c1ccc1ccccc12; InChIKey VFMMPHCGEFXGIP-UHFFFAOYSA-N; synonyms 7,8-benzoflavone; alpha-naphthoflavone; alpha-naphthylflavone; MetaCyc CPD-10550
(3alpha,5beta,7alpha,12alpha)-3,7,12-trihydroxycholestane-5-carboxylic acid (cpd22716): formula C28H47O5, charge -1, mass 464.0; SMILES CC(C)CCC[C@@H](C)[C@H]1CC[C@H]2[C@@H]3[C@H](O)C[C@]4(C(=O)[O-])C[C@H](O)CC[C@]4(C)[C@H]3C[C@H](O)[C@]12C; InChIKey JIFNDZCDNLFAKC-YAODFNMUSA-M; synonyms 3,7,12-trihydroxycoprostanate; 3,7,12-trihydroxycoprostanic acid; 3alpha,7alpha,12alpha-trihydroxycoprostanic acid; 5-thca; MetaCyc CPD-10552
norcholate (cpd22717): formula C23H37O5, charge -1, mass 394.0; SMILES CC(CC(=O)[O-])[C@H]1CCC2C3C(C[C@H](O)[C@@]21C)[C@@]1(C)CC[C@@H](O)CC1C[C@H]3O; InChIKey SHUYNJFEXPRUGR-HVRPCISWSA-M; MetaCyc CPD-10553
aminomethanesulfonate (cpd22719): formula CH5NO3S, charge 0, mass 111.0; SMILES [NH3+]CS(=O)(=O)[O-]; InChIKey OBESRABRARNZJB-UHFFFAOYSA-N; MetaCyc CPD-10559
2-hydroxymethanesulfonate (cpd22720): formula CH3O4S, charge -1, mass 112.0; SMILES O=S(=O)([O-])CO; InChIKey DETXZQGDWUJKMO-UHFFFAOYSA-M; MetaCyc CPD-10560
ignosterol (cpd22721): formula C28H46O, charge 0, mass 398.0; SMILES CC(C)[C@@H](C)CC[C@@H](C)[C@H]1CC=C2C3=C(CC[C@@]21C)[C@@]1(C)CC[C@H](O)C[C@@H]1CC3; InChIKey ZWTGNSZOWCZDDE-BNYLYJPMSA-N; synonyms 5alpha-ergosta-8,14-dien-3beta-ol; MetaCyc CPD-10566
4-chlorosalicylate (cpd22722): formula C7H4ClO3, charge -1, mass 172.0; SMILES O=C([O-])c1ccc(Cl)cc1O; InChIKey LWXFCZXRFBUOOR-UHFFFAOYSA-M; MetaCyc CPD-10576; reaction: NADH + O2 + 2 H+ + 4-chlorosalicylate => H2O + NAD + CO2 + 4-Chlorocatechol (rxn25932)
(R)-alpha-methylbenzyl alcohol (cpd22730): formula C8H10O, charge 0, mass 122.0; SMILES C[C@@H](O)c1ccccc1; InChIKey WAPNOHKVXSQRPX-SSDOTTSWSA-N; synonyms (1R)-1-PHENYLETHANOL; (1R)-1-phenylethanol; (R)-1-phenylethanol; (R)-alpha-methylbenzenemethanol; R-1-phenylethanol; benzenemethanol, alpha-methyl,(R)-,; MetaCyc CPD-10595; ChEBI 45616; reaction: NADPH + H+ + Acetophenone <=> NADP + (R)-alpha-methylbenzyl alcohol (rxn56470)
4-ethylguaiacol (cpd22734): formula C9H12O2, charge 0, mass 152.0; SMILES CCc1ccc(O)c(OC)c1; InChIKey CHWNEIVBYREQRF-UHFFFAOYSA-N; synonyms p-ethylguaiacol; MetaCyc CPD-10601; reaction: NADH + H+ + 4-Vinylguaiacol => NAD + 4-ethylguaiacol (rxn25875)
3,4-dichlorobenzene dihydrodiol (cpd22736): formula C6H6Cl2O2, charge 0, mass 180.0; SMILES OC1C=CC(Cl)=C(Cl)C1O; InChIKey ZACSPPANHVXEEL-UHFFFAOYSA-N; MetaCyc CPD-10610
1,2,4,5-tetrachlorobenzene (cpd22740): formula C6H2Cl4, charge 0, mass 214.0; SMILES Clc1cc(Cl)c(Cl)cc1Cl; InChIKey JHBKHLUZVFWLAG-UHFFFAOYSA-N; synonyms benzene tetrachloride; s-tetrachlorobenzene; MetaCyc CPD-10620; reaction: NADH + O2 + H+ + 1,2,4,5-tetrachlorobenzene => NAD + 1,2,4,5-tetrachlorobenzene dihydrodiol (rxn25904)
3,4,5-trichlorocatechol (cpd22745): formula C6H3Cl3O2, charge 0, mass 212.0; SMILES Oc1cc(Cl)c(Cl)c(Cl)c1O; InChIKey FUTDYIMYZIMPBJ-UHFFFAOYSA-N; MetaCyc CPD-10629; reaction: NAD + 1,2,3-trichlorobenzene dihydrodiol <=> NADH + H+ + 3,4,5-trichlorocatechol (rxn25909)
(+)-2-chloromuconolactone (cpd22750): formula C6H4ClO4, charge -1, mass 176.0; SMILES O=C([O-])C[C@H]1C=C(Cl)C(=O)O1; InChIKey ZPMJDSJYHGOBBW-GSVOUGTGSA-M; MetaCyc CPD-10639; reaction: H+ + 2-Chloro-cis,cis-muconate => (+)-2-chloromuconolactone (rxn25895)
2,3-dichloromaleylacetate (cpd22751): formula C6H2Cl2O5, charge -2, mass 226.0; SMILES O=C([O-])CC(=O)/C(Cl)=C(\Cl)C(=O)[O-]; InChIKey VCACEESBWIUFFZ-SNAWJCMRSA-L; MetaCyc CPD-10641
2-chloro-4-methyl-cis-dienelactone (cpd22753): formula C7H6ClO4, charge -1, mass 190.0; SMILES CC1(CC(=O)[O-])C=C(Cl)C(=O)O1; InChIKey BDTNFJWOCDMXJH-UHFFFAOYSA-M; synonyms 2-chloro-4-methyl-muconolactone; MetaCyc CPD-10644; reaction: H+ + 2-chloro-4-methyl-cis,cis-muconate => 2-chloro-4-methyl-cis-dienelactone (rxn25917)
2-chloro-4-methyl-phenoxyacetate (cpd22756): formula C9H8ClO3, charge -1, mass 200.0; SMILES Cc1ccc(OCC(=O)[O-])c(Cl)c1; InChIKey PNTSMIMYOILILJ-UHFFFAOYSA-M; MetaCyc CPD-10648; reaction: O2 + 2-Oxoglutarate + 2-chloro-4-methyl-phenoxyacetate => CO2 + Succinate + Glyoxalate + 2-Chloro-p-cresol (rxn25920)
2-methyl-cis,cis-muconate (cpd22763): formula C7H6O4, charge -2, mass 156.0; SMILES C/C(=C/C=C\C(=O)[O-])C(=O)[O-]; InChIKey VCPQFDRBOZTBAO-JVLMNHKTSA-L; synonyms 2-methyl-muconate; MetaCyc CPD-10657
3-(2,2,2-trimethyldiazaniumyl)propanoate (cpd22766): formula C6H14N2O2, charge 0, mass 146.0; SMILES C[N+](C)(C)NCCC(=O)[O-]; InChIKey PVBQYTCFVWZSJK-UHFFFAOYSA-N; synonyms 3-(2,2,2-trimethylhydrazine)propionate; Kvaterin; Meldonium; Quaterin; THP; mildronate; MetaCyc CPD-10661
5-chlorosalicylate (cpd22768): formula C7H4ClO3, charge -1, mass 172.0; SMILES O=C([O-])c1cc(Cl)ccc1O; InChIKey NKBASRXWGAGQDP-UHFFFAOYSA-M; MetaCyc CPD-10663; reaction: NADH + O2 + 2 H+ + 5-chlorosalicylate => H2O + NAD + CO2 + 4-Chlorocatechol (rxn25934)
5-methylsalicylate (cpd22769): formula C8H7O3, charge -1, mass 152.0; SMILES Cc1ccc(O)c(C(=O)[O-])c1; InChIKey DLGBEGBHXSAQOC-UHFFFAOYSA-M; MetaCyc CPD-10664; reaction: NADH + O2 + 2 H+ + 5-methylsalicylate => H2O + NAD + CO2 + 4-Methylcatechol (rxn20843)
3-chlorosalicylate (cpd22770): formula C7H4ClO3, charge -1, mass 172.0; SMILES O=C([O-])c1cccc(Cl)c1O; InChIKey PPINMMULCRBDOS-UHFFFAOYSA-M; MetaCyc CPD-10666
2-acetamidoethanethiol (cpd22772): formula C4H9NOS, charge 0, mass 119.0; SMILES CC(=O)NCCS; InChIKey AXFZADXWLMXITO-UHFFFAOYSA-N; synonyms N-(2-mercaptoethyl)acetamide; N-acetylcysteamine; N-acetylmercaptoethylamine; acetylcysteamine; cysteamine,N-acetyl; MetaCyc CPD-10671
3-(dodecyldimethylammonio)propanesulfonate (cpd22773): formula C17H37NO3S, charge 0, mass 335.0; SMILES CCCCCCCCCCCC[N+](C)(C)CCCS(=O)(=O)[O-]; InChIKey IZWSFJTYBVKZNK-UHFFFAOYSA-N; synonyms 3-(lauryldimethylammonio)propanesulfonate; dodecyldimethyl(3-sulphonatopropyl)ammonium; lauryl sulfobetaine; lauryl sultaine; zwittergent 3-12; MetaCyc CPD-10672
CPD-10685 (cpd22775): formula C17H29N2O12R2, charge 1; SMILES *[NH2+][C@@H](CO[C@H]1O[C@H](CO)[C@H](O)[C@H](O[C@@H]2O[C@H](CO)[C@H](O)[C@H](O)[C@H]2O)[C@H]1NC(C)=O)C(*)=O; synonyms D-galactosyl-3-(N-acetyl-alpha-D-galactosaminyl)-L-serine -[protein]; O(3)-(beta-D-galactosyl-(1->3)-N-acetyl-alpha-D-galactosaminyl)-L-serine residue; a 3-O-beta-D-galactosyl-N-acetyl-alpha-D-galactosaminyl-L-serine-[protein]; a [protein]-(2S)-3-(2-acetamido-2-deoxy-3-O-D-galactopyranosyl--D-galactopyranosyloxy)-2-aminopropanoic acid; a [protein]-O-(3-O-D-galactosyl-N-acetyl-beta-D-galactosaminyl)-L-serine; MetaCyc CPD-10685; ChEBI 137949; reaction: H2O + CPD-10685 <=> 3-O-beta-D-galactosyl-N-acetyl-alpha-D-galactosamine + Protein-L-serines (rxn18009)
3-O-beta-D-galactosyl-N-acetyl-alpha-D-galactosamine (cpd22776): formula C14H25NO11, charge 0, mass 383.0; SMILES CC(=O)N[C@@H]1[C@@H](O[C@@H]2O[C@H](CO)[C@H](O)[C@H](O)[C@H]2O)[C@@H](O)[C@@H](CO)O[C@@H]1O; InChIKey HMQPEDMEOBLSQB-IQKNWYLPSA-N; synonyms D-galactosyl-3-N-acetyl-alpha-D-galactosamine; beta-D-galactosyl-(1->3)-N-acetyl-alpha-D-galactosamine; MetaCyc CPD-10686; reaction: H2O + CPD-10685 <=> 3-O-beta-D-galactosyl-N-acetyl-alpha-D-galactosamine + Protein-L-serines (rxn18009)
BENSM (cpd22778): formula C13H35N4, charge 3, mass 244.0; SMILES CC[NH2+]CCCNCCC[NH2+]CCC[NH2+]CC; InChIKey UMJJGDUYVQCBMC-UHFFFAOYSA-Q; synonyms N1,N11-bis(ethyl)norspermine; BENSPM; N(1),N(11)-diethylnorspermine; MetaCyc CPD-10690
Saccharomyces cerevisiae mating pheromon a factor (cpd22779): formula C21H35N2O3R2S, charge 1; SMILES *[NH2+][C@@H](*)C(=O)N[C@@H](CSC/C=C(\C)CC/C=C(\C)CCC=C(C)C)C(=O)OC; synonyms a factor; MetaCyc CPD-10692
N, N1-bis-(prop-2-ynyl)-1,4-diaminobutane (cpd22781): formula C10H18N2, charge 2, mass 164.0; SMILES C#CC[NH2+]CCCC[NH2+]CC#C; InChIKey SLVHHBPYKGMWTB-UHFFFAOYSA-P; MetaCyc CPD-10695
MDL 72527 (cpd22782): formula C12H22N2, charge 2, mass 192.0; SMILES C=C=CC[NH2+]CCCC[NH2+]CC=C=C; InChIKey IKSQCMLJDHRWOA-UHFFFAOYSA-P; synonyms N, N1-bis-(buta-2,3-dienyl)-1,4-diaminobutane; MetaCyc CPD-10696
Carbonyl (cpd22785): formula C10H7F3N4O, charge 0, mass 256.0; SMILES N#CC(C#N)NNc1ccc(OC(F)(F)F)cc1; InChIKey IUXWAZGWWPVPQY-UHFFFAOYSA-N; synonyms carbonyl cyanide p-trifluoromethoxyphenylhydrazone; MetaCyc CPD-10715
2',3'-dialdehydo-UDP-N-acetylglucosamine (cpd22796): formula C17H23N3O17P2, charge -2, mass 605.0; SMILES CC(=O)N[C@H]1[C@@H](OP(=O)([O-])OP(=O)([O-])OC[C@H](C=O)O[C@H](C=O)n2ccc(=O)[nH]c2=O)O[C@H](CO)[C@@H](O)[C@@H]1O; InChIKey GJEXIZXOLURDMW-MSXXSLDFSA-L; synonyms 2',3'-dialdehydo-UDP-alpha-D-N-acetylglucosamine; o-UDP-GlcNAc; MetaCyc CPD-10742